# phomopsene synthease
KEGG ortholog K27609
EC: 4.2.3.222

[Functional classification]
* KEGG Orthology (KO) > Not Included in Pathway or Brite > Unclassified: metabolism > Enzymes with EC numbers
* Enzymes > 4. Lyases > 4.2  Carbon-oxygen lyases > 4.2.3  Acting on phosphates > 4.2.3.222  phomopsene synthase

[References]
* Rinkel J et al. Diterpene Biosynthesis in Actinomycetes: Studies on Cattleyene Synthase and Phomopsene Synthase. Angew Chem Int Ed Engl 58:9230-9233 (2019) doi:10.1002/anie.201902950
